Slamf1 (MGI:MGI:1351314)
GO-CAM causal activity model. Organism: Mus musculus.

Annotated activities:
- Slamf1 has identical protein binding [direct assay: PMID 25799045]
- Slamf1 acts causally upstream of or within positive regulation of macrophage chemotaxis [mutant phenotype: PMID 22960654]
- Slamf1 acts causally upstream of or within leukocyte chemotaxis involved in inflammatory response [mutant phenotype: PMID 25799045]
- Slamf1 acts causally upstream of or within regulation of vesicle fusion [mutant phenotype: PMID 22493499]
- Slamf1 acts causally upstream of or within positive regulation of dendritic cell chemotaxis [mutant phenotype: PMID 25799045]
- Slamf1 acts causally upstream of or within regulation of catalytic activity [mutant phenotype: PMID 22493499]
- Slamf1 has protein binding; input Sh2d1b1 [physical interaction: PMID 16425036]
- Slamf1 has protein binding; input Pik3c3 [physical interaction: PMID 22493499]
- Slamf1 has protein binding; input Sh2d1b2 [physical interaction: PMID 16425036]
- Slamf1 has protein binding; input Uvrag [physical interaction: PMID 22493499]
- Slamf1 has protein binding; input Sh2d1a [physical interaction: PMID 10970095]
- Slamf1 has protein binding; input Becn1 [physical interaction: PMID 22493499]
- Slamf1 has signaling receptor activity [direct assay: PMID 25799045]
Other statements:
- Slamf1 (located in cell surface) [direct assay: PMID 22960654]
- Slamf1 (located in external side of plasma membrane (part of hematopoietic stem cell)) [direct assay: PMID 20660734]
- Slamf1 (located in external side of plasma membrane (part of stem cell)) [direct assay: PMID 18971422]
- Slamf1 (located in external side of plasma membrane) [direct assay: PMID 23528453]
- Slamf1 (located in phagocytic vesicle) [direct assay: PMID 22493499]